MNXR130167: glucuronosyltransferase

Reaction: UDP (MNXM1102128) + Entacapone glucuronide (MNXM167684) = UDP-alpha-D-glucuronate (MNXM1104890) + entacapone (MNXM737607)
Not balanced or not checked.
Compounds:
- UDP (MNXM1102128; chebi:58223), C9H11N2O12P2, charge -3, SMILES O=C1C=CN([C@@H]2O[C@H](COP(=O)([O-])OP(=O)([O-])[O-])[C@@H](O)[C@H]2O)C(=O)N1
- Entacapone glucuronide (MNXM167684; sabiorkM:26093)
- UDP-alpha-D-glucuronate (MNXM1104890; chebi:58052), C15H19N2O18P2, charge -3, SMILES O=C1C=CN([C@@H]2O[C@H](COP(=O)([O-])OP(=O)([O-])O[C@H]3O[C@H](C(=O)[O-])[C@@H](O)[C@H](O)[C@H]3O)[C@@H](O)[C@H]2O)C(=O)N1
- entacapone (MNXM737607; chebi:4798), C14H15N3O5, charge 0, SMILES CCN(CC)C(=O)/C(C#N)=C/C1=CC(O)=C(O)C([N+](=O)[O-])=C1
EC numbers: 2.4.1.17 (glucuronosyltransferase)

The same reaction in each source database:
- SABIO-RK 10935: UDPglucuronate + Entacapone = UDP + Entacapone glucuronide
